EC 3.4.22.B15: rabbit hemorrhagic disease virus 3C-like protease (BRENDA)
Reaction: the enzyme is responsible for cleavage at certain Q/G sites in the rabbit hemorrhagic disease virus polyprotein
Class: Hydrolases > Acting on peptide bonds (peptidases) > Cysteine endopeptidases
Synonyms: 3C-like protease, C24.001, P3C cysteine protease, RHDV protease, thiol protease P3C

Meyers G.; Wirblich C.; Thiel H.J. Rabbit hemorrhagic disease virus. Molecular cloning and nucleotide sequencing of a calicivirus genome (1991), Virology, 184, 664-676.
Organisms: Rabbit hemorrhagic disease virus
Protein: ORF1 (P27410)
Substrates and products: Rabbit hemorrhagic disease virus polyprotein + H2O -> ?

Wirblich, C.; Sibilia, M.; Boniotti, M.B.; Rossi, C.; Thiel, H.J.; Meyers, G. 3C-like protease of rabbit hemorrhagic disease virus: identification of cleavage sites in the ORF1 polyprotein and analysis of cleavage specificity (1995), J. Virol., 69, 7159-7168.
Organisms: Rabbit hemorrhagic disease virus
Substrates and products: Rabbit hemorrhagic disease virus polyprotein + H2O -> ? (amino acid at the P1 position is the most important determinant for substrate recognition. Only glutamic acid, glutamine and aspartic acid are tolerated at this position. At the P1' position, glycine, serine, and alanine are preferred, but a number of amino acids with larger side chains are also tolerated. Substitutions at P2 position have little effect on the cleavage efficiency)
Post-translational modification: proteolytic modification (upon expression in Escherichia coli, the protease releases itself from larger precursors by proteolytic cleavages at ist N and C termini. Cleavage at the N terminus of the protease occurs with low efficiency at E1108-G1109. Cleavage at the C terminus of the protease occurs with low efficiency at the E1251-T1252 bond)
Cloning: upon expression in Escherichia coli, the protease releases itself from larger precursors by proteolytic cleavages at its N and C termini. Cleavage at the N terminus of the protease occurs with low efficiency at E1108-G1109. Cleavage at the C terminus of the protease occurs with low efficiency at the E1251-T1252 bond

Boniotti, B.; Wirblich, C.; Sibilia, M.; Meyers, G.; Thiel, H.J.; Rossi, C. Identification and characterization of a 3C-like protease from rabbit hemorrhagic disease virus, a calicivirus (1994), J. Virol., 68, 6487-6495.
Organisms: Rabbit hemorrhagic disease virus
Substrates and products: Rabbit hemorrhagic disease virus polyprotein + H2O -> ?